Organism: Hydrogenovibrio crunogenus (strain DSM 25203 / XCL-2) (Thiomicrospira crunogena)

Member: Lipoprotein signal peptidase, gene lspA (Tcr_0496), UniProt Q31ID1, EC 3.4.23.36
  Release of signal peptides from bacterial membrane prolipoproteins. Hydrolyzes -Xaa-Yaa-Zaa-|-(S,diacylglyceryl)Cys-, in which Xaa is hydrophobic (preferably Leu), and Yaa (Ala or Ser) and Zaa (Gly or Ala) have small, neutral side chains.
  Location: Cell inner membrane; Multi-pass membrane protein
  Function: This protein specifically catalyzes the removal of signal peptides from prolipoproteins.
  Evidence for the pathway: by sequence model

Pathway: lipoprotein biosynthesis (signal peptide cleavage) (protein modification) in Hydrogenovibrio crunogenus (strain DSM 25203 / XCL-2) (Thiomicrospira crunogena).
